Tianeptine (INN)
KEGG drug D02575
Also called: Stablon (TN)

Properties
- Formula: C21H25ClN2O4S
- Exact mass: 436.1224
- Mol weight: 436.95

Efficacy
- Antidepressant

Classification
- Anatomical Therapeutic Chemical (ATC) classification > N NERVOUS SYSTEM > N06 PSYCHOANALEPTICS > N06A ANTIDEPRESSANTS > N06AX Other antidepressants > N06AX14 Tianeptine

Comment
- selective serotonin reuptake enhancer (SSRE)
- Tricyclic antidepressant
- ATC code: N06AX14
- Chemical structure group: DG00958

Cross-references
- CAS: 66981-73-5
- PubChem: 17396746
- ChEBI: 91749
- LigandBox: D02575
- NIKKAJI: J34.292K
